Viridiplantae: enzymatic reactions outside pathways, EC 6.2

Source: PlantCyc

Reactions:
- linoleate + coenzyme A + ATP => linoleoyl-CoA + pyrophosphate + AMP (EC 6.2.1.3; RXN-9673)
   enzyme: long-chain-fatty-acid-CoA ligase [Arabidopsis thaliana], encoded by AT3G05970, AT4G11030, AT5G27600, AT1G77590, AT2G04350, AT2G47240, AT1G64400, AT4G23850
   enzyme: long-chain-fatty-acid-CoA ligase [Arabidopsis thaliana], encoded by AT1G49430; evidence: PMID 12177484, 14973169. Note: The Arabidopsis genome contains nine functional genes encoding long-chain acyl-CoA synthetase - LACS1, LACS2, LACS3, LACS4, LACS5, LACS6, LACS7, LACS8 and LACS9. Genetic and biochemical evidence have sorted the physiological roles of some of them. LACS2 is required for cutin biosynthesis. LACS2 was shown to activate the cutin monomer 16-hydroxypalmitate. The resulted 16-hydroxypalmitoyl-CoA is a substrate for the second hydroxylation to yield another cutin monomer, 10,16-dihydroxypalmitate. The LACS2 mutant shows defects in the cutin layer. Mutant plants have reduced leaf size, reduced seed production, and lower rates of seed germination and seedling growth.
- octanoate + ACP + ATP => an octanoyl-[acp] + AMP + pyrophosphate (EC 6.2.1.47; RXN-5741)
   enzyme: acyl-ACP synthetase [Arabidopsis thaliana], encoded by AT4G14070
- an [E1 ubiquitin-activating enzyme]-L-cysteine + a [ubiquitin] C-terminal glycine + ATP => an [E1 ubiquitin-activating enzyme]-S-ubiquitinyl-L-cysteine + AMP + pyrophosphate (EC 6.2.1.45; UBIQUITIN--PROTEIN-LIGASE-RXN)
   enzyme: ubiquitin-activating enzyme [Triticum aestivum], encoded by UBA2; evidence: PMID 1634524. Note: EC 6.2.1.45, E1 ubiquitin-activating enzyme, directs the ATP-dependent formation of a thiol ester linkage between itself and ubiquitin. A cDNA clone encoding a ubiquitin-activating enzyme was isolated from wheat germ. The cDNA, which was nearly identical to UBA1, was named UBA2. Heterologous expression in Escherichia coli followed by characterization of the enzyme showed that it activates ubiquitin.
   enzyme: ubiquitin-activating enzyme [Triticum aestivum], encoded by UBA1; evidence: PMID 2203788. Note: A cDNA clone isolated from wheat germ was shown to ecode an E1 ubiquitin-activating enzyme and was named UBA1. The enzyme is composed of 1051 amino acids. Heterologous expresseion and characterization of the recombianant protein showed that it catalyzes the formation of a thiol ester linkage between ubiquitin and an ubiquitin carrier protein.
   enzyme: ubiquitin-activating enzyme [Triticum aestivum], encoded by UBA3; evidence: PMID 1634524. Note: Ubiquitin-activating enzyme, E1, directs the ATP-dependent formation of a thiol ester linkage between itself and ubiquitin. A cDNA clone encoding a ubiquitin-activating enzyme was isolated from wheat germ and named UBA3. The gene is significantly different from UBA1 and UBA2, which are known to encode functional E1 enzymes. However, heterologous expression of the gene in Escherichia coli followed by characterization of the enzyme showed that it activates ubiquitin.
- coenzyme A + an ω-hydroxy long-chain fatty acid + ATP => a long-chain ω-hydroxy fatty acyl-CoA + pyrophosphate + AMP (EC 6.2.1; RXN-12185)
   enzyme: fatty acyl-CoA synthetase [Arabidopsis thaliana], encoded by ACOS5 (AT1G62940); located in cytoplasm; evidence: PMID 19218397. Note: ACOS5 (AT1G62940) is an acyl-CoA synthase and is preferentially expressed in the flowers. It is proposed to be involved in sporopollenin monomer biosynthesis. ACOS5 mutant produced no pollen in mature anthers. Pollen wall formation was severely compromised with an apparently lack of sporopollenin. In vitro enzyme assay of the recombinant protein indicated broad substrate specificity for medium- to long-chain fatty acids, with a preference for substituted fatty acids carrying a hydroxyl group at position C8 to C16.
- a long-chain fatty acid + ACP + ATP => a long-chain fatty acyl-[acyl-carrier protein] + AMP + pyrophosphate (EC 6.2.1.20; ACYLACPSYNTH-RXN)
   enzyme: acyl-ACP synthetase [Arabidopsis thaliana], encoded by AT4G14070
